1-deoxy-D-xylulose 5-phosphate biosynthesis in Mycobacterium avium (strain 104)

Class: Metabolic intermediate biosynthesis

Sub-pathway: 1-deoxy-D-xylulose 5-phosphate from D-glyceraldehyde 3-phosphate and pyruvate
Step 1 of 1: 1-deoxy-D-xylulose-5-phosphate synthase, gene dxs (MAV_3577), UniProt A0QIL6, EC 2.2.1.7
  D-glyceraldehyde 3-phosphate + pyruvate + H(+) = 1-deoxy-D-xylulose 5-phosphate + CO2 [RHEA:12605]
  Cofactors: Mg(2+), thiamine diphosphate
  Evidence for the pathway: by sequence model
